Relations of Homo sapiens PIGN in Recon X, through Pathway Commons
Pathway Commons derived these pairs by rule from the database's reactions. Any PMIDs belong to those reactions, and may not test the pair.

PIGN catalyses a step that follows the step catalysed by CEPT1 [PMID 10069808, 10191259, 10574991, 10893425, 11159918, 12216837 and 2 more]; CHPT1 [PMID 10191259, 10574991, 12221122]; PIGB [PMID 8861954, 10574991]; PIGM [PMID 10069808, 10574991, 11159918, 11226175, 15635094]; PIGV [PMID 10574991, 15623507]; PIGX [PMID 10069808, 10574991, 11159918, 11226175, 15635094]; SELENOI [PMID 10069808, 10191259, 10574991, 10893425, 11159918, 12216837 and 2 more].
PIGN catalyses a step that precedes the step catalysed by PIGB [PMID 8861954, 10574991]; PIGF [PMID 8463218, 10574991, 10781593]; PIGO [PMID 8463218, 10574991, 10781593]; PIGV [PMID 10574991, 15623507]; PIGZ [PMID 10574991, 15208306].
PIGN controls consumption of phosphatidylethanolamine [PMID 10574991].
PIGN controls production of diglyceride [PMID 10574991].